NAD+ Signalling Pathway (Cancer)
Source: PathBank, through Pathway Commons. Organism: Homo sapiens.
Genes (10): AIFM2, CD38, NADK, NAMPT, NMNAT1, NMNAT2, NMNAT3, NQO1, SIRT1, TP53
Small molecules (9): 2''-O-acetyl-ADP-D-ribose; 5-O-phosphono-alpha-D-ribofuranosyl diphosphate; ADP-D-ribose; NAD(+); NADP(+); NADPH; cyclic ADP-beta-D-ribose; nicotinamide; nicotinic acid D-ribonucleotide
Pathway Commons derived these pairs by rule from the database's reactions. Any PMIDs belong to those reactions, and may not test the pair.

Binary relations derived from the pathway's reactions:
- NADK catalyses a step that precedes the step catalysed by NQO1.
- NAMPT catalyses a step that precedes the step catalysed by NMNAT1 [PMID 11027696, 16783377].
- NMNAT1 catalyses a step that precedes the step catalysed by CD38 [PMID 8253715, 11027696]; SIRT1.
- NQO1 catalyses a step that precedes the step catalysed by NADK.
- nicotinic acid D-ribonucleotide is consumed under control of NMNAT1 [PMID 11248244, 11788603, 16118205, 17402747]; NMNAT2 [PMID 12359228, 14516279, 16118205, 17402747]; NMNAT3 [PMID 12574164, 16118205, 17402747].
- NAD(+) is consumed under control of CD38, NADK, SIRT1.
- 5-O-phosphono-alpha-D-ribofuranosyl diphosphate is consumed under control of NAMPT.
- nicotinamide is consumed under control of NAMPT [PMID 8289818, 16783377].
- NADP(+) is consumed under control of NQO1.
- nicotinic acid D-ribonucleotide is used to produce NAD(+).
- NAD(+) is used to produce 2''-O-acetyl-ADP-D-ribose, ADP-D-ribose, NADP(+), cyclic ADP-beta-D-ribose.
- 5-O-phosphono-alpha-D-ribofuranosyl diphosphate is used to produce nicotinic acid D-ribonucleotide.
- nicotinamide is used to produce nicotinic acid D-ribonucleotide [PMID 8289818].
- NADP(+) is used to produce NADPH.
- CD38 controls production of cyclic ADP-beta-D-ribose [PMID 8253715].
- NADK controls production of NADP(+).
- NAMPT controls production of nicotinic acid D-ribonucleotide [PMID 8289818].
- Each of NMNAT1, NMNAT2, NMNAT3 controls production of NAD(+).
- NQO1 controls production of NADPH.
- SIRT1 controls production of 2''-O-acetyl-ADP-D-ribose [PMID 14976264, 15220471, 15469825, 15788402, 18485871, 20129246 and 1 more].
- 5-O-phosphono-alpha-D-ribofuranosyl diphosphate reacts with nicotinamide.
- AIFM2 interacts with TP53 [PMID 23443559].
- SIRT1 interacts with TP53 [PMID 11672523, 12006491, 15205477, 17964266, 18235501, 18235502 and 9 more].